Candidate Homo sapiens genes, from OCR of the figure and alias matching: TREM2, TLR4, MYD88, SYK, IRAK1, TRAF6

Caption: Mechanism of TREM2/TREM2+macrophages in MASH. The mechanism of TREM2/TREM2+ macrophages in MASH is reflected in three main aspects: regulation of lipid metabolism, inflammatory signaling pathways, and macrophage phagocytosis. TREM2/TREM2+ macrophages reduce lipid accumulation and toxic lipid-induced damage by enhancing lipid uptake, upregulating lipid metabolism-related genes, and modulating lipid peroxidation, thereby alleviating oxidative stress, ER stress, and mitochondrial dysfunction, ultimately reducing cell death. TREM2 can inhibit the inflammatory signaling pathway activated by the TLR4 (Upon ligand binding, TLR4 recruits MyD88 to its intracellular domain. MyD88 then recruits and phosphorylates members of the IRAK family, such as IRAK4 and IRAK1. Once IRAK1 is activated, it associates with TRAF6, a ubiquitin ligase that plays a central role in propagating the signal. TRAF6 subsequently triggers the activation of three major MAPK and NF-κB pathways). By inhibiting the MAPK and NF-κB pathways, TREM2/TREM2+macrophages can mitigate inflammatory responses. Additionally, TREM2+macrophages can phagocytose lipids and dead hepatocytes caused by oxidative stress, which is also a crucial step in regulating lipid metabolism disorders and immune responses. TREM2, Triggering Receptor Expressed on Myeloid Cells 2; ER stress, endoplasmic reticulum stress; TLR4, Toll-like receptor 4; MyD88, Myeloid differentiation primary response 88; IRAK, IL-1 receptor associated kinase; TRAF6, TNF receptor-associated factor 6; MAPK, Mitogen-Activated Protein Kinases
Paper: TREM2 in MASH: integrating lipid metabolism and immune response. Shuyi Shi, et al. Front Immunol. 2025;16(NA). PMC12237660, F3
Pathway figure: TREM2/TREM2+macrophages in MASH
